Spironolactone
Mus musculus, Comparative Toxicogenomics Database, MeSH D013148

Spironolactone results in increased expression of mRNA:
- Gstm1, Gstm2, Gstm3, Gstm5, Gstm6, Mgst1 (PMID 18723825)
- Ugt1a1, Ugt1a2, Ugt1a5, Ugt1a6a, Ugt1a9, Ugt2b36 (PMID 19144771)
- Aldh1a1, Aldh1a7, Aldh1b1, Aldh4a1, Aldh8a1 (PMID 17998271)
- Ahr, Nr1i2, Ppara (PMID 17627975)
- Ces2a, Ces2c (PMID 22429928)
- Cyp3a11, Slco1a4 (PMID 15919853)
- Abcc3 (PMID 15833929)

Spironolactone results in decreased expression of mRNA:
- Slco1a1, Slco1b2, Slco2a1, Slco2b1 (PMID 15919853)
- Cyp4a14 (PMID 17627975)

Interactions in context:
- [Spironolactone binds to NR1I2 protein] which results in increased expression of ABCC3 mRNA (PMID 15833929)
- Spironolactone inhibits the reaction [Corticosterone promotes the reaction [[trimethyltin chloride results in increased abundance of trimethyltin] which results in increased expression of HSD11B1 mRNA]] (PMID 30993381)
- Spironolactone inhibits the reaction [Corticosterone promotes the reaction [[trimethyltin chloride results in increased abundance of trimethyltin] which results in increased expression of IL6 mRNA]] (PMID 30993381)
- Spironolactone inhibits the reaction [[trimethyltin chloride results in increased abundance of trimethyltin] which results in increased expression of IL6 mRNA] (PMID 30993381)
- Spironolactone binds to and results in increased activity of NR1I2 protein (PMID 15919853, 33049310)

Effects on cell and tissue processes:
- Spironolactone inhibits the reaction [Vitamin A results in increased positive regulation of retinoic acid receptor signaling pathway], in Embryo, Mammalian, Fibroblasts, Cell Line (PMID 26820057)
- Spironolactone results in decreased regulation of blood pressure, in Cardiovascular System (PMID 20042665)
